Lipoprotein 28 (nlpA, b3661, UniProt P04846)

Organism: Escherichia coli K-12 MG1655
General function: plasma membrane

Gene Ontology:
Function: plasma membrane